VEGF, PI3K/AKT/mTOR, and Ras/Raf/MEK signal transduction pathway and therapeutic interventions
Targeted therapies in gynecological cancers: a comprehensive review of clinical evidence. Qiao Wang, et al. Signal Transduct Target Ther. 2020;5:137. PMC7391668, F1

The VEGF, PI3K/AKT/mTOR, and Ras/Raf/MEK signal transduction pathway and therapeutic interventions. After ligand binding, the receptors initiate the signaling cascade reaction, which is overactive in cancer cells. The figure shows the main elements in those pathways and the therapeutic agents

Possible Mus musculus genes, matched automatically to the figure's text: Egfr, ras, Mtor
